MNXR159329: 2-lysophosphatidylcholine O-acyl transferase (18:0/20:3(8Z,11Z,14Z))

Reaction: 1-18:0-2-lysophosphatidylcholine + (8Z,11Z,14Z)-eicosatrienoyl-CoA = Phosphatidylcholine(18:0/20:3(8Z,11Z,14Z)) + CoA
Not balanced or not checked.
Compounds:
- 1-18:0-2-lysophosphatidylcholine (MNXM1091651; biggM:1agpc180)
- (8Z,11Z,14Z)-eicosatrienoyl-CoA (MNXM1104037; chebi:74264), C41H64N7O17P3S, charge -4, SMILES CCCCC/C=C\C/C=C\C/C=C\CCCCCCC(=O)SCCNC(=O)CCNC(=O)[C@H](O)C(C)(C)COP(=O)([O-])OP(=O)([O-])OC[C@H]1O[C@@H](N2C=NC3=C2N=CN=C3N)[C@H](O)[C@@H]1OP(=O)([O-])[O-]
- Phosphatidylcholine(18:0/20:3(8Z,11Z,14Z)) (MNXM1093757; biggM:pc180203n6)
- CoA (MNXM727276; chebi:57287), C21H32N7O16P3S, charge -4, SMILES CC(C)(COP(=O)([O-])OP(=O)([O-])OC[C@H]1O[C@@H](N2C=NC3=C2N=CN=C3N)[C@H](O)[C@@H]1OP(=O)([O-])[O-])[C@@H](O)C(=O)NCCC(=O)NCCS

The same reaction in each source database:
- BiGG LPCAT_STC_DGLA_sn2_c (2-lysophosphatidylcholine O-acyl transferase (18:0/20:3(8Z,11Z,14Z))): Coenzyme A + Phosphatidylcholine(18:0/20:3(8Z,11Z,14Z)) = Dihomo-gamma-linolenyl coenzyme A + 1-18:0-2-lysophosphatidylcholine
